EC 2.5.1.56: N-acetylneuraminate synthase

Other names: (NANA)condensing enzyme; N-acetylneuraminate pyruvate-lyase (pyruvate-phosphorylating); N-acetylneuraminic acid synthase; NeuAc synthase
Class: Transferases (EC 2.-.-.-) > Transferring alkyl or aryl groups, other than methyl groups (EC 2.5.-.-) > Transferring alkyl or aryl groups, other than methyl groups (EC 2.5.1.-)
Reaction catalysed:
- N-acetyl-D-mannosamine + phosphoenolpyruvate + H2O = N-acetylneuraminate + phosphate
Rhea reactions: N-acetyl-D-mannosamine + phosphoenolpyruvate + H2O = N-acetylneuraminate + phosphate (RHEA:19273)
Comments:
- Formerly EC 4.1.3.19.
Pathways recorded on its proteins:
- Capsule biogenesis; capsule polysaccharide biosynthesis (1)

Swiss-Prot proteins (1 in 1 organisms):
- Campylobacter jejuni subsp. jejuni serotype O:6 (strain 81116 / NCTC 11828): HS6.11 (P0DY06)
